Equation: chlorophyllide a + NADP(+) = 3,8-divinyl chlorophyllide a + NADPH + H(+)
Participants:
- chlorophyllide a [chlorophyllide a(2−)]: CHEBI:83348; formula C35H32MgN4O5, charge -2; SMILES C=Cc1c(C)c2n3c1=CC1=[N+]4C(=Cc5c(C)c6c7n5[Mg-2]34[N+]3=C(C=2)[C@@H](C)[C@H](CCC(=O)[O-])C3=C7[C-](C(=O)OC)C6=O)C(CC)=C1C
- NADP(+) [NADP(3−)]: CHEBI:58349; formula C21H25N7O17P3, charge -3; SMILES NC(=O)c1ccc[n+]([C@@H]2O[C@H](COP(=O)([O-])OP(=O)([O-])OC[C@H]3O[C@@H](n4cnc5c(N)ncnc54)[C@H](OP(=O)([O-])[O-])[C@@H]3O)[C@@H](O)[C@H]2O)c1
- 3,8-divinyl chlorophyllide a [divinyl chlorophyllide a(2−)]: CHEBI:83349; formula C35H30MgN4O5, charge -2; SMILES C=CC1=C(C)C2=[N+]3C1=Cc1c(C)c4c5n1[Mg-2]31n3c(c(C)c(C=C)c3=C2)=CC2=[N+]1C(=C5[C-](C(=O)OC)C4=O)[C@@H](CCC(=O)[O-])[C@@H]2C
- NADPH [NADPH(4−)]: CHEBI:57783; formula C21H26N7O17P3, charge -4; SMILES NC(=O)C1=CN([C@@H]2O[C@H](COP(=O)([O-])OP(=O)([O-])OC[C@H]3O[C@@H](n4cnc5c(N)ncnc54)[C@H](OP(=O)([O-])[O-])[C@@H]3O)[C@@H](O)[C@H]2O)C=CC1
- H(+) [hydron]: CHEBI:15378; formula H, charge 1; SMILES [H+]
Reaction SMILES (left to right): C=CC1=C(C)/C2=C/C3=[N+]4C(=C5C6=C(C(=O)[C-]5C(=O)OC)/C(C)=C5/C=C7/C(CC)=C(C)C8=[N+]7[Mg-2]4(N65)N2/C1=C\8)[C@@H](CCC(=O)[O-])[C@@H]3C.NC(=O)C1=CC=C[N+]([C@@H]2O[C@H](COP(=O)([O-])OP(=O)([O-])OC[C@H]3O[C@@H](N4C=NC5=C4N=CN=C5N)[C@H](OP(=O)([O-])[O-])[C@@H]3O)[C@@H](O)[C@H]2O)=C1>>C=CC1=C(C)/C2=C/C3=[N+]4C(=C5C6=C(C(=O)[C-]5C(=O)OC)/C(C)=C5/C=C7/C(C=C)=C(C)C8=[N+]7[Mg-2]4(N65)N2/C1=C\8)[C@@H](CCC(=O)[O-])[C@@H]3C.NC(=O)C1=CN([C@@H]2O[C@H](COP(=O)([O-])OP(=O)([O-])OC[C@H]3O[C@@H](N4C=NC5=C4N=CN=C5N)[C@H](OP(=O)([O-])[O-])[C@@H]3O)[C@@H](O)[C@H]2O)C=CC1.[H+]
Status: approved, chemically balanced.

Literature: PMID:11488624, PMID:16666133, PMID:8678296, PMID:1390630

Enzyme classification: EC 1.3.1.75, 3,8-divinyl protochlorophyllide a 8-vinyl-reductase (NADPH)
Gene Ontology function: GO:0033728 3,8-divinyl protochlorophyllide a 8-vinyl-reductase (NADPH) activity
Cross-references: MetaCyc RXN-5286; KEGG R06272
Rhea entry RHEA:14449.
